Regulon: CggR regulon
Organism: Bacillus subtilis subsp. subtilis str. 168
Source: RegPrecise 3
Regulator type: Transcription factor
Regulation mode: repressor
Size: 6 genes in 1 operons
Method: comparative genomics reconstruction; positions are relative to the first gene's start codon
Biological process: Glycolysis
Effector: Fructose-1,6-diphosphate
Regulator family: SorC
Regulator locus tag: BSU33950
Regulog: CggR - Bacillales

Regulated operons:
- cggR-gapA-pgk-tpiA-pgm-eno. Site: CGGGACGTTTTTTGTCATAGCGGGACATATAATGTCC at -64 (score 8.8). Genes: cggR (BSU33950): Transcriptional regulator of central glycolytic gene, SorC family; gapA (BSU33940): NAD-dependent glyceraldehyde-3-phosphate dehydrogenase (EC 1.2.1.12); pgk (BSU33930): Phosphoglycerate kinase (EC 2.7.2.3); tpiA (BSU33920): Triosephosphate isomerase (EC 5.3.1.1); pgm (BSU33910): 2,3-bisphosphoglycerate-independent phosphoglycerate mutase (EC 5.4.2.1); eno (BSU33900): Enolase (EC 4.2.1.11).
